Hsp90ab1: innate immunity interactions
Curated in InnateDB. Organism: Mus musculus.

Eed interacts with Hsp90ab1 (physical association). coimmunoprecipitation, stem cell, embryo, PMID 24457600; affinity chromatography technology, PMID 24457600
Hsp90ab1 interacts with Irf8 (physical association; Hsp90ab1 dna). chromatin immunoprecipitation array, macrophage, ascites, PMID 21731497